Organism: Fusobacterium nucleatum subsp. nucleatum (strain ATCC 25586 / DSM 15643 / BCRC 10681 / CIP 101130 / JCM 8532 / KCTC 2640 / LMG 13131 / VPI 4355)

Member: Formate--tetrahydrofolate ligase, gene fhs (FN2082), UniProt Q8RHF4, EC 6.3.4.3
  (6S)-5,6,7,8-tetrahydrofolate + formate + ATP = (6R)-10-formyltetrahydrofolate + ADP + phosphate [RHEA:20221]
  Evidence for the pathway: by sequence model
Member: Bifunctional protein FolD, gene folD (FN1488), UniProt Q8RDM4, EC 1.5.1.5, 3.5.4.9
  (6R)-5,10-methylene-5,6,7,8-tetrahydrofolate + NADP(+) = (6R)-5,10-methenyltetrahydrofolate + NADPH [RHEA:22812]
  (6R)-5,10-methenyltetrahydrofolate + H2O = (6R)-10-formyltetrahydrofolate + H(+) [RHEA:23700]
  Function: Catalyzes the oxidation of 5,10-methylenetetrahydrofolate to 5,10-methenyltetrahydrofolate and then the hydrolysis of 5,10-methenyltetrahydrofolate to 10-formyltetrahydrofolate.
  Evidence for the pathway: by sequence model

Pathway: tetrahydrofolate interconversion (one-carbon metabolism) in Fusobacterium nucleatum subsp. nucleatum (strain ATCC 25586 / DSM 15643 / BCRC 10681 / CIP 101130 / JCM 8532 / KCTC 2640 / LMG 13131 / VPI 4355).
